Reaction: 3-hydroxybutyrylcarnitine (MNXM163668) [side 1] = 3-hydroxybutyrylcarnitine (MNXM163668) [side 2]
Mass and charge balanced. Transport between compartments.
Compounds:
- 3-hydroxybutyrylcarnitine (MNXM163668; chebi:72995), C11H21NO5, charge 0, SMILES CC(O)CC(=O)OC(CC(=O)[O-])C[N+](C)(C)C

The same reaction in each source database:
- BiGG: 3-hydroxy butyryl carnitine [extracellular] = 3-hydroxy butyryl carnitine [cytosol]
- BiGG: 3-hydroxy butyryl carnitine [model boundary] = 3-hydroxy butyryl carnitine [extracellular]

Names: Transport of 3-hydroxy butyryl carnitine into extra cellular space; Exchange reaction for 3-hydroxy butyryl carnitine

Source identifiers: BiGG BCRNe, BiGG EX_3bcrn_e
MetaNetX MNXR96226
